Organism: Homo sapiens
Source: UniProt keyword, keyword

Members (484):
ADGRE1, AKIRIN2, ALCAM, ANXA1, ARG1, ARG2, BCL10, BTK, BTLA, BTN3A1, BTN3A2, BTN3A3, BTNL8, C17orf99, C1QBP, CAMK4, CARD9, CD160, CD19, CD1A, CD1B, CD1C, CD1E, CD209, CD244, CD247, CD274, CD3D, CD3E, CD3G, CD4, CD6, CD7, CD74, CD79A, CD79B, CD81, CD84, CD86, CD8A, CD8B, CD8B2, CLEC10A, CLEC4A, CLEC4C, CLEC4D, CLEC4M, CLEC6A, CRACR2A, CRTAM
CSK, CTLA4, CTNNBL1, CX3CR1, DBNL, DCLRE1C, EIF2AK4, EOMES, ERAP1, ERAP2, FBXO38, FCAMR, FCGR1BP, FCRL4, FGA, FGB, FGL1, FYN, GPR183, HAVCR2, HLA-A, HLA-B, HLA-C, HLA-DMA, HLA-DMB, HLA-DOA, HLA-DOB, HLA-DPA1, HLA-DPB1, HLA-DQA1, HLA-DQA2, HLA-DQB1, HLA-DQB2, HLA-DRA, HLA-DRB1, HLA-DRB3, HLA-DRB4, HLA-DRB5, HLA-E, HMGB1, HMHB1, ICOSLG, IGHA1, IGHA2, IGHD, IGHD1-1, IGHE, IGHG1, IGHG2, IGHG3
IGHG4, IGHJ1, IGHM, IGHV1-18, IGHV1-2, IGHV1-24, IGHV1-3, IGHV1-38-4, IGHV1-45, IGHV1-46, IGHV1-58, IGHV1-69, IGHV1-69-2, IGHV1-69D, IGHV1-8, IGHV2-26, IGHV2-5, IGHV2-70, IGHV2-70D, IGHV3-11, IGHV3-13, IGHV3-15, IGHV3-16, IGHV3-20, IGHV3-21, IGHV3-23, IGHV3-30, IGHV3-30-3, IGHV3-30-5, IGHV3-33, IGHV3-35, IGHV3-38, IGHV3-38-3, IGHV3-43, IGHV3-43D, IGHV3-48, IGHV3-49, IGHV3-53, IGHV3-64, IGHV3-64D, IGHV3-66, IGHV3-7, IGHV3-72, IGHV3-73, IGHV3-74, IGHV3-9, IGHV4-28, IGHV4-30-2, IGHV4-30-4, IGHV4-31
IGHV4-34, IGHV4-38-2, IGHV4-39, IGHV4-4, IGHV4-59, IGHV4-61, IGHV5-10-1, IGHV5-51, IGHV6-1, IGHV7-4-1, IGHV7-81, IGHV8-51-1, IGKC, IGKJ1, IGKV1-12, IGKV1-13, IGKV1-16, IGKV1-17, IGKV1-27, IGKV1-33, IGKV1-37, IGKV1-39, IGKV1-5, IGKV1-6, IGKV1-8, IGKV1-9, IGKV1D-12, IGKV1D-13, IGKV1D-16, IGKV1D-17, IGKV1D-33, IGKV1D-37, IGKV1D-39, IGKV1D-42, IGKV1D-43, IGKV1D-8, IGKV2-24, IGKV2-28, IGKV2-29, IGKV2-30, IGKV2-40, IGKV2D-24, IGKV2D-26, IGKV2D-28, IGKV2D-29, IGKV2D-30, IGKV2D-40, IGKV3-11, IGKV3-15, IGKV3-20
IGKV3-7, IGKV3D-11, IGKV3D-15, IGKV3D-20, IGKV3D-7, IGKV4-1, IGKV5-2, IGKV6-21, IGKV6D-21, IGKV6D-41, IGLC1, IGLC2, IGLC3, IGLC6, IGLC7, IGLJ1, IGLV1-36, IGLV1-40, IGLV1-44, IGLV1-47, IGLV1-50, IGLV1-51, IGLV10-54, IGLV11-55, IGLV2-11, IGLV2-14, IGLV2-18, IGLV2-23, IGLV2-33, IGLV2-8, IGLV3-1, IGLV3-10, IGLV3-12, IGLV3-16, IGLV3-19, IGLV3-21, IGLV3-22, IGLV3-25, IGLV3-27, IGLV3-32, IGLV3-9, IGLV4-3, IGLV4-60, IGLV4-69, IGLV5-37, IGLV5-39, IGLV5-45, IGLV5-48, IGLV5-52, IGLV6-57
IGLV7-43, IGLV7-46, IGLV8-61, IGLV9-49, IL17A, IL17F, IL17RA, IL2, IL4I1, ITK, JAK2, JAK3, KLRC1, KLRC2, KLRD1, KLRK1, LAG3, LAIR1, LAMP3, LAT, LAT2, LAX1, LILRA1, LILRA3, LILRA6, LILRB1, LILRB2, LILRB3, LILRB4, LILRB5, LIME1, LY9, LYN, MARCHF8, MCOLN1, MCOLN2, MICA, MICB, MPEG1, MYO1G, NLRP10, NOD2, ORAI1, OTUB1, OTUD7B, P0DOX2, P0DOX3, P0DOX4, P0DOX5, P0DOX6
P0DOX7, P0DOX8, PAG1, PDCD1, PDCD1LG2, PDIA3, PIK3CD, PRDM1, PRKCB, PRKD2, PRR7, PTK2B, RIPK2, RNF125, RNF19B, SEMA4A, SH2D1A, SH2D1B, SIGLEC10, SIT1, SKAP1, SLAMF1, SLAMF6, SLAMF7, SYK, TAP1, TAP2, TARM1, TEC, TFE3, TFEB, THEMIS, TNFRSF13B, TNFRSF13C, TNFRSF14, TNFRSF17, TNFRSF21, TNFSF18, TRA, TRAC, TRAJ3, TRAJ31, TRAJ42, TRAT1, TRAV1-1, TRAV1-2, TRAV10, TRAV12-1, TRAV12-2, TRAV12-3
TRAV13-1, TRAV13-2, TRAV14DV4, TRAV16, TRAV17, TRAV18, TRAV19, TRAV2, TRAV20, TRAV21, TRAV22, TRAV23DV6, TRAV24, TRAV25, TRAV26-1, TRAV26-2, TRAV27, TRAV29DV5, TRAV3, TRAV30, TRAV34, TRAV35, TRAV36DV7, TRAV38-1, TRAV38-2DV8, TRAV39, TRAV4, TRAV40, TRAV41, TRAV5, TRAV6, TRAV7, TRAV8-1, TRAV8-2, TRAV8-3, TRAV8-4, TRAV8-6, TRAV9-1, TRAV9-2, TRB, TRBC1, TRBC2, TRBD1, TRBJ1-1, TRBJ1-2, TRBJ1-3, TRBJ1-4, TRBJ1-5, TRBJ1-6, TRBJ2-1
TRBJ2-2, TRBJ2-3, TRBJ2-4, TRBJ2-5, TRBJ2-6, TRBJ2-7, TRBV10-1, TRBV10-2, TRBV10-3, TRBV11-1, TRBV11-2, TRBV11-3, TRBV12-3, TRBV12-4, TRBV12-5, TRBV13, TRBV14, TRBV16, TRBV17, TRBV18, TRBV19, TRBV2, TRBV20-1, TRBV23-1, TRBV24-1, TRBV25-1, TRBV27, TRBV28, TRBV29-1, TRBV3-1, TRBV30, TRBV4-1, TRBV4-2, TRBV4-3, TRBV5-1, TRBV5-3, TRBV5-4, TRBV5-5, TRBV5-6, TRBV5-7, TRBV5-8, TRBV6-1, TRBV6-2, TRBV6-3, TRBV6-4, TRBV6-5, TRBV6-6, TRBV6-7, TRBV6-8, TRBV6-9
TRBV7-1, TRBV7-2, TRBV7-3, TRBV7-4, TRBV7-6, TRBV7-7, TRBV7-8, TRBV7-9, TRBV9, TRDC, TRDD1, TRDJ1, TRDV1, TRDV2, TRDV3, TREM1, TRGC1, TRGC2, TRGJ1, TRGV1, TRGV10, TRGV11, TRGV2, TRGV3, TRGV4, TRGV5, TRGV8, TRGV9, TRPM4, TXK, UNC93B1, VTCN1, ZAP70, ZNF683

Category: Adaptive immunity